Pathway figure: Computational study on a puzzle in the biosynthetic pathway of anthocyanin: Why is an enzymatic oxidation/ reduction process required for a simple tautomerization?
Paper: Computational study on a puzzle in the biosynthetic pathway of anthocyanin: Why is an enzymatic oxidation/ reduction process required for a simple tautomerization?. Hajime Sato, et al. PLoS One. 2018;13(6):e0198944. PMC5999093, F1

Caption: 2-Flaven-3,4-diol has not been isolated because of its instability under acidic conditions. (2R, 3S, 4S)-cis-Leucoanthocyanidine was confirmed to be the enzymatic product of DFR and to act as a substrate of ANS.
